Organism: Homo sapiens

Complexes listed under this subunit:
1. [this subunit], NSD3 [PDB; PDB:7jyn]
2. SHMT1 x2, [this subunit] x2 [PDB; PDB:7rjl]
3. [this subunit] x2, BCLAF1 x2 [PDB; PDB:7rjn]
4. SPOP x4, [this subunit] x4 [PDB; PDB:6i5p, PDB:6i41, PDB:6i7a, PDB:6i68]
5. [this subunit] x2 [PDB; PDB:7s3p, PDB:6u4a, PDB:6qju, PDB:7to7, PDB:7lay, PDB:7ug5, PDB:7lb4, PDB:7lbt]

Subunit: BRD3